Campestanol (cpd14523) in ModelSEED biochemistry

formula C28H50O, charge 0, mass 402.0; SMILES CC(C)[C@H](C)CC[C@@H](C)[C@H]1CC[C@H]2[C@@H]3CC[C@H]4C[C@@H](O)CC[C@]4(C)[C@H]3CC[C@]12C; InChIKey ARYTXMNEANMLMU-ATEDBJNTSA-N

Synonyms: (24R)-5alpha-Ergostan-3beta-ol; (24R)-5alpha-ergostan-3beta-ol; 5alpha-Campestanol; 5alpha-campestan-3beta-ol; 5alpha-campestanol

KEGG C15787; MetaCyc CPD-710; ChEBI 36799

Consumed in:
- NADPH + O2 + H+ + Campestanol => H2O + NADP + 6-Deoxocathasterone (rxn07287, EC 1.14.13.-)
- Campestanol => 2 H+ + 5alpha-Campestan-3-one (rxn07298)
- O2 + AH2 + Campestanol <=> H2O + A + 6alpha-Hydroxycampestanol (rxn07299)
- O2 + Campestanol + Donor-H2 <=> H2O + 6alpha-Hydroxycampestanol + Acceptor (rxn24247, EC 1.14.-.-)
- NADPH + O2 + Campestanol => NADP + 6-Deoxocathasterone (rxn30923)
- Campestanol + Acceptor <=> 5alpha-Campestan-3-one + Donor-H2 (rxn41340)
- O2 + Campestanol + Reduced flavin <=> H2O + H+ + Flavin + 6-Deoxocathasterone (rxn47192)
- O2 + Campestanol + reduced [NADPH--hemoprotein reductase] <=> H2O + H+ + 6-Deoxocathasterone + oxidized [NADPH--hemoprotein reductase] (rxn56795)